ion channel
Organism: Homo sapiens
Source: Adhesome, functional category of intercellular communication

Members (5):
1. KCNH2, PKD1, SLC16A3, SLC9A1, TRPM7